TOLLIP: pathway-derived functional interactions
Reactome functional interaction network. Organism: Homo sapiens.

- TOLLIP acts on [activation, same complex, shared input] TRAF6.
- TOLLIP is functionally linked, without direction, to [same complex, shared input] CD14, EHHADH, IL1A, IL1B, IL1R1, IL1RAP, IRAK1, IRAK4, MYD88.
- TOLLIP is functionally linked, without direction, to [same complex] EIF2AK2, LY96, TIRAP.
- TOLLIP is functionally linked, without direction, to [shared input] IRAK2.
- TOLLIP is inhibited by (-) [inhibition] IL1RN, IRAK3.